GNG2 (guanine nucleotide binding protein (G protein), gamma 2)
Signalling relations curated in SPIKE. Organism: Homo sapiens.

- Member of: G-gamma proteins (family)
- Upstream: MYC inhibits (-) GNG2 by transcription regulation. MYC putative target genes [Zeller 2006, PMID 17093053]